pararosaniline
organism not stated, Comparative Toxicogenomics Database, MeSH C005409

Pararosaniline results in decreased activity of protein:
- NR3C1 (PMID 19255438)
